PSMD11 (Homo sapiens): relations recorded in Comparative Toxicogenomics Database
Pathway Commons computed the links between genes from records about chemicals. Many just mean that two genes share a chemical or a treatment in the cited papers.

PSMD11 has its expression controlled by NOG [PMID 27188386].
PSMD11 has its state changed by AQP7 [PMID 11972053, 32406909]; AQP9 [PMID 11972053, 19341753, 32406909]; AS3MT [PMID 28537708, 32406909]; CTSL [PMID 23968587, 32406909]; GSTO1 [PMID 16930657, 32406909]; PNP [PMID 12928150, 19248796, 32406909]; SLCO1B1 [PMID 16479312, 32406909].
PSMD11 is affected by (Z)-3-butylidenephthalide [PMID 23770345]; 1-chloro-2,4-dinitrobenzene; 4,4'-sulfonyldiphenol [PMID 34186270]; Arsenic Trioxide [PMID 15894607, 25258189, 29633893]; Bisphenol B [PMID 34186270]; N-benzyloxycarbonyl-L-leucyl-L-leucyl-L-leucinal [PMID 31806706]; acrolein [PMID 32699268]; acrylamide [PMID 32763439]; all-trans-retinoic acid [PMID 16054129, 33167477]; alpha-pinene [PMID 32699268]; amiodarone [PMID 19774075]; arsenite(3-) [PMID 32406909]; atrazine [PMID 22378314]; benzene [PMID 19162166]; benzo[a]pyrene [PMID 27901495]; benzo[a]pyrene diol epoxide I [PMID 19150397]; bisphenol A [PMID 34186270]; copper(II) chloride [PMID 17211630]; copper(II) sulfate [PMID 19549813]; cyclosporin A [PMID 20106945, 25562108, 27989131]; dimethylarsinous acid [PMID 23487506]; dorsomorphin [PMID 27188386]; ethyl methanesulfonate [PMID 23649840]; formaldehyde [PMID 23649840]; ivermectin [PMID 32959892].
PSMD11 is affected by methylmercury chloride [PMID 28001369]; ozone [PMID 32699268, 35430440]; p-chloromercuribenzoic acid [PMID 26272509, 27188386]; quercetin [PMID 35688186]; silicon dioxide [PMID 25351596]; sirolimus [PMID 15782132]; sodium arsenite [PMID 34032870]; tert-butyl hydroperoxide [PMID 15336504]; tunicamycin [PMID 29453283]; valproic acid [PMID 23179753, 24935251, 25979313, 26272509, 27188386, 29154799]; volatile organic compound [PMID 32699268].
PSMD11 is in a complex with G3BP1.